(7Z,10Z,13Z,16Z,19Z)-docosapentaenoate + reduced [NADPH--hemoprotein reductase] + O2 = 10,11-epoxy-(7Z,13Z,16Z,19Z)-docosatetraenoate + oxidized [NADPH--hemoprotein reductase] + H2O + H(+)
Rhea reaction RHEA:51108

Left side:
- (7Z,10Z,13Z,16Z,19Z)-docosapentaenoate: CHEBI:77224; formula C22H33O2, charge -1; SMILES CC/C=C\C/C=C\C/C=C\C/C=C\C/C=C\CCCCCC(=O)[O-]
- reduced [NADPH--hemoprotein reductase]: GENERIC:11964; reactive part FMNH2 (CHEBI:57618)
- O2 [dioxygen]: CHEBI:15379; formula O2, charge 0; SMILES O=O
Right side:
- 10,11-epoxy-(7Z,13Z,16Z,19Z)-docosatetraenoate [(7Z,13Z,16Z,19Z)-10,11-epoxydocosatetraenoate]: CHEBI:133938; formula C22H33O3, charge -1; SMILES CC/C=C\C/C=C\C/C=C\CC1OC1C/C=C\CCCCCC(=O)[O-]
- oxidized [NADPH--hemoprotein reductase]: GENERIC:11965; reactive part FMN (CHEBI:58210)
- H2O [water]: CHEBI:15377; formula H2O, charge 0; SMILES O
- H(+) [hydron]: CHEBI:15378; formula H, charge 1; SMILES [H+]
Reaction SMILES (left to right): CC/C=C\C/C=C\C/C=C\C/C=C\C/C=C\CCCCCC(=O)[O-].CC1=C(C)C=C2C(=C1)NC1=C(NC(=O)NC1=O)N2C[C@H](O)[C@H](O)[C@H](O)COP(=O)([O-])[O-].O=O>>CC/C=C\C/C=C\C/C=C\CC1OC1C/C=C\CCCCCC(=O)[O-].CC1=C(C)C=C2C(=C1)/N=C1/C(=O)[N-]C(=O)N=C1N2C[C@H](O)[C@H](O)[C@H](O)COP(=O)([O-])[O-].[H]O[H].[H+]
Status: approved, chemically balanced.

Enzymes curated in Swiss-Prot (2 proteins, 1 organisms):
- Homo sapiens (Human): CYP4F8, Cytochrome P450 4F8 (P98187; physiological direction left-to-right; experimental; PMID:16112640); CYP4F12, Cytochrome P450 4F12 (Q9HCS2; physiological direction left-to-right; experimental; PMID:16112640)

Literature: PMID:16112640
